Abcc1, Ifng, Nfe2l2, Aft3 mouse PMID:17003472
Organism: Mus musculus
Type: Gene Ontology causal activity model
Gene products: Abcc1, Atf3, Ifng, Nfe2l2

Activities:
1. activity of Abcc1 [direct assay: PMID 17003472]
   is causally upstream of or within cellular response to type II interferon [direct assay: PMID 17003472]

2. activity of Ifng [direct assay: PMID 17003472]
   is causally upstream of or within response to sodium arsenite [direct assay: PMID 17003472]

3. activity of Ifng [mutant phenotype: PMID 17003472]
   is causally upstream of or within step 4 (creatinine metabolic process) [mutant phenotype: PMID 17003472]

4. creatinine metabolic process
   occurs in: blood [PMID 17003472]

5. activity of Ifng [mutant phenotype: PMID 17003472]
   is causally upstream of or within step 6 (urea metabolic process) [mutant phenotype: PMID 17003472]

6. urea metabolic process
   occurs in: blood [PMID 17003472]

7. activity of Ifng [mutant phenotype: PMID 17003472]
   is causally upstream of or within multicellular organism development [mutant phenotype: PMID 17003472]

8. activity of Nfe2l2 [direct assay: PMID 17003472]
   is causally upstream of or within response to sodium arsenite [direct assay: PMID 17003472]

9. activity of Atf3 [direct assay: PMID 17003472]
   is causally upstream of or within transforming growth factor beta receptor signaling pathway [direct assay: PMID 17003472]

10. activity of Atf3 [direct assay: PMID 17003472]
   is causally upstream of or within step 11 (response to type II interferon) [direct assay: PMID 17003472]

11. response to type II interferon
   part of: response to sodium arsenite [PMID 17003472]

12. activity of Abcc1 [direct assay: PMID 17003472]
   is causally upstream of or within response to type II interferon [direct assay: PMID 17003472]